Taffi2014 - Extension of metabolic reconstruction of Pseudomonas putida KT2440 with aerobic pathway of PCBs degradation (BioModels MODEL1407250000): Exchange and demand reactions
Organism: Pseudomonas putida
107 reactions.

Boundary reactions, cytoplasm, leaves the system: Aminoacetaldehyde; C10:0-Medium-chain length Polyhydroxyalkanoate.; C12:0-Medium-chain length Polyhydroxyalkanoate.; C12:1-Medium-chain length Polyhydroxyalkanoate.; C14:0-Medium-chain length Polyhydroxyalkanoate.; C14:1-Medium-chain length Polyhydroxyalkanoate.; C6:0-Medium-chain length Polyhydroxyalkanoate; C8:0-Medium-chain length Polyhydroxyalkanoate.; 5'-Deoxyadenosine; Formaldehyde; Medium-chain length Polyhydroxyalkanoate (Total); pentanal.
Boundary reactions, extracellular, leaves the system: 2-Dehydro-3-deoxy-D-gluconate; 2-Dehydro-D-gluconate; 3,4-Dihydroxybenzoate; 3,4-Dihydroxy-trans-cinnamate; 3-Oxoadipate; 4-Aminobutanoate; 4-Hydroxybenzoate; trans-4-Hydroxycinnamate; Acetate; cis-Aconitate; 2-Oxoglutarate; L-Alanine; L-Arginine; L-Aspartate; Benzoate; Catechol; Choline; Choline sulfate; Citrate; Coniferol; L-Carnitine; L-Cysteine; Decanoate (n-C10:0); Dodecanoate (n-C12:0); ethanesulfonate; Ferulate; D-Fructose; Fumarate; Gallic acid; D-Gluconate; L-Glutamate; Glycine; D-Glyceraldehyde; Glycine betaine; Glycerol; Glycolate; Hexadecanoate (n-C16:0); L-Histidine; Hexanoate (n-C6:0); Isocitrate; L-Isoleucine; Isethionic acid; D-Lactate; L-Lactate; L-Leucine; L-Lysine; m-Xylene; L-Malate; L-Methionine; methanesulfonate; Nicotinate; nickel; Nitrite; octanoate (n-C8:0); Ornithine; p-methyltoluene; Phenylacetic acid; pentanesulfonate; L-Phenylalanine; L-Proline; Putrescine; Quinate; D-Ribose; L-Serine; Spermidine; Succinate; Taurine; L-Threonine; Toluene; Thiosulfate; tetradecanoate (n-C14:0); L-Tyrosine; L-Valine; Vanillin; Vanillate.
Boundary reactions, extracellular, both ways: CO2; Co2+; Fe2+; D-Glucose; H2; H2O; H+; Bicarbonate; Sodium; Ammonium; O2; Phosphate; Sulfate.
Boundary reactions, cytoplasm, both ways: 5-Methyltetrahydropteroyltri-L-glutamate; DNA 5-methylcytosine; DNA; Medium-chain length Polyhydroxyalkanoate growing.; Pyrroloquinoline-quinone; Reduced pyrroloquinoline-quinone; Tetrahydropteroyltri-L-glutamate.